RHEA:51516: reticuline N-methyltransferase

Enzyme classification: EC 2.1.1.337, reticuline N-methyltransferase
Equation: (R)-reticuline + S-adenosyl-L-methionine = (R)-tembetarine + S-adenosyl-L-homocysteine + H(+)
Left side:
- (R)-reticuline [(R)-reticulinium(1+)]: CHEBI:58144; formula C19H24NO4, charge 1; SMILES COc1ccc(C[C@@H]2c3cc(O)c(OC)cc3CC[NH+]2C)cc1O
- S-adenosyl-L-methionine [S-adenosyl-L-methionine zwitterion]: CHEBI:59789; formula C15H23N6O5S, charge 1; SMILES C[S+](CC[C@H]([NH3+])C(=O)[O-])C[C@H]1O[C@@H](n2cnc3c(N)ncnc32)[C@H](O)[C@@H]1O
Right side:
- (R)-tembetarine: CHEBI:134198; formula C20H26NO4, charge 1; SMILES COc1ccc(C[C@@H]2c3cc(O)c(OC)cc3CC[N+]2(C)C)cc1O
- S-adenosyl-L-homocysteine [S-adenosyl-L-homocysteine zwitterion]: CHEBI:57856; formula C14H20N6O5S, charge 0; SMILES Nc1ncnc2c1ncn2[C@@H]1O[C@H](CSCC[C@H]([NH3+])C(=O)[O-])[C@@H](O)[C@H]1O
- H(+) [hydron]: CHEBI:15378; formula H, charge 1; SMILES [H+]
Reaction SMILES (left to right): COC1=CC=C(C[C@@H]2C3=C(C=C(OC)C(O)=C3)CC[NH+]2C)C=C1O.C[S+](CC[C@H]([NH3+])C(=O)[O-])C[C@H]1O[C@@H](N2C=NC3=C2N=CN=C3N)[C@H](O)[C@@H]1O>>COC1=CC=C(C[C@@H]2C3=C(C=C(OC)C(O)=C3)CC[N+]2(C)C)C=C1O.NC1=NC=NC2=C1N=CN2[C@@H]1O[C@H](CSCC[C@H]([NH3+])C(=O)[O-])[C@@H](O)[C@H]1O.[H+]
Status: approved, chemically balanced.

Enzymes curated in Swiss-Prot (1 proteins, 1 organisms):
- Papaver somniferum (Opium poppy): RNMT, Reticuline N-methyltransferase (A0A1C9U5X5; experimental; PMID:27634038)

Literature: PMID:27634038
